RHEA:36583: dTDP-4-dehydro-6-deoxyglucose reductase

Enzyme classification: EC 1.1.1.266, dTDP-4-dehydro-6-deoxyglucose reductase
Equation: dTDP-alpha-D-fucose + NADP(+) = dTDP-4-dehydro-6-deoxy-alpha-D-glucose + NADPH + H(+)
Participants:
- dTDP-alpha-D-fucose [dTDP-α-D-fucose(2−)]: CHEBI:73933; formula C16H24N2O15P2, charge -2; SMILES Cc1cn([C@H]2C[C@H](O)[C@@H](COP(=O)([O-])OP(=O)([O-])O[C@H]3O[C@H](C)[C@H](O)[C@H](O)[C@H]3O)O2)c(=O)[nH]c1=O
- NADP(+) [NADP(3−)]: CHEBI:58349; formula C21H25N7O17P3, charge -3; SMILES NC(=O)c1ccc[n+]([C@@H]2O[C@H](COP(=O)([O-])OP(=O)([O-])OC[C@H]3O[C@@H](n4cnc5c(N)ncnc54)[C@H](OP(=O)([O-])[O-])[C@@H]3O)[C@@H](O)[C@H]2O)c1
- dTDP-4-dehydro-6-deoxy-alpha-D-glucose [dTDP-4-dehydro-6-deoxy-α-D-glucose(2−)]: CHEBI:57649; formula C16H22N2O15P2, charge -2; SMILES Cc1cn([C@H]2C[C@H](O)[C@@H](COP(=O)([O-])OP(=O)([O-])O[C@H]3O[C@H](C)C(=O)[C@H](O)[C@H]3O)O2)c(=O)[nH]c1=O
- NADPH [NADPH(4−)]: CHEBI:57783; formula C21H26N7O17P3, charge -4; SMILES NC(=O)C1=CN([C@@H]2O[C@H](COP(=O)([O-])OP(=O)([O-])OC[C@H]3O[C@@H](n4cnc5c(N)ncnc54)[C@H](OP(=O)([O-])[O-])[C@@H]3O)[C@@H](O)[C@H]2O)C=CC1
- H(+) [hydron]: CHEBI:15378; formula H, charge 1; SMILES [H+]
Reaction SMILES (left to right): CC1=CN([C@H]2C[C@H](O)[C@@H](COP(=O)([O-])OP(=O)([O-])O[C@H]3O[C@H](C)[C@H](O)[C@H](O)[C@H]3O)O2)C(=O)NC1=O.NC(=O)C1=CC=C[N+]([C@@H]2O[C@H](COP(=O)([O-])OP(=O)([O-])OC[C@H]3O[C@@H](N4C=NC5=C4N=CN=C5N)[C@H](OP(=O)([O-])[O-])[C@@H]3O)[C@@H](O)[C@H]2O)=C1>>CC1=CN([C@H]2C[C@H](O)[C@@H](COP(=O)([O-])OP(=O)([O-])O[C@H]3O[C@H](C)C(=O)[C@H](O)[C@H]3O)O2)C(=O)NC1=O.NC(=O)C1=CN([C@@H]2O[C@H](COP(=O)([O-])OP(=O)([O-])OC[C@H]3O[C@@H](N4C=NC5=C4N=CN=C5N)[C@H](OP(=O)([O-])[O-])[C@@H]3O)[C@@H](O)[C@H]2O)C=CC1.[H+]
Status: approved, chemically balanced.
Gene Ontology function: GO:0050573 dTDP-4-dehydro-6-deoxyglucose reductase activity
Cross-references: MetaCyc 1.1.1.266-RXN; KEGG R05687

Enzymes curated in Swiss-Prot (1 proteins, 1 organisms):
- Escherichia coli: fcf1, dTDP-4-dehydro-6-deoxyglucose reductase (Q6E7F2; experimental; PMID:19019146)

Literature: PMID:17202151, PMID:19019146, PMID:10358040
